A lipid-related gene of Saccharomyces cerevisiae S288c (LIPID MAPS Proteome Database).

Function: Transcription factor that is involved in activation of anaerobic genes such as DAN/TIR cell wall mannoprotein genes and YML083c. Appears to bind to anaerobic response elements (AR1) with the consensus sequence 5'-TCGTTYAG-3' present in the promoter regions of DAN/TIR genes. Involved in sterol uptake and regulation of the sterol biosynthesis. Binds to sterol regulatory elements (SRE) with the consensus sequence 5'-TCGTATA-3' present in ERG2 and ERG3 promoters. May be involved in down-regulation of CWP2 during anaerobic adaptation. {ECO:0000269 PubMed:11238402, ECO:0000269 PubMed:11292809, ECO:0000269 PubMed:11533229, ECO:0000269 PubMed:12077145, ECO:0000269 PubMed:12673627}.
Induction: Induced by anaerobic conditions, hypoxia and cold. Repressed by heme
Induction: Induced by anaerobic conditions, hypoxia and cold. Repressed by heme. {ECO:0000269 PubMed:11238402}.
Similarity: Contains 1 Zn(2)-C6 fungal-type DNA-binding domain
Similarity: Contains 1 Zn(2)-C6 fungal-type DNA-binding domain. {ECO:0000255 PROSITE-ProRule:PRU00227}.
Subcellular Location: Nucleus {ECO:0000255 PROSITE- ProRule:PRU00227, ECO:0000269 PubMed:14562095}.
GO function: RNA polymerase II core promoter proximal region sequence-specific DNA binding (IDA); RNA polymerase II core promoter proximal region sequence-specific DNA binding transcription factor activity involved in positive regulation of transcription (IDA); zinc ion binding (IEA)
GO process: cellular response to hypoxia (IMP); positive regulation of ergosterol biosynthetic process by positive regulation of transcription from RNA polymerase II promoter (IMP); positive regulation of sterol import by positive regulation of transcription from RNA polymerase II promoter (IMP); positive regulation of transcription from RNA polymerase II promoter (IMP)
GO component: membrane (IDA); nucleus (IC); perinuclear region of cytoplasm (IDA)
Domains: Protein of unknown function DUF3468; Zn(2)-C6 fungal-type DNA-binding domain

This is UPC2, Upc2p (Saccharomyces cerevisiae S288c).